Organism: Populus euphratica (Euphrates poplar)

Sub-pathway: isocitrate from oxaloacetate
Step 1 of 2: Citrate synthase, UniProt P84543, EC 2.3.3.16
  oxaloacetate + acetyl-CoA + H2O = citrate + CoA + H(+) [RHEA:16845]

Pathway: tricarboxylic acid cycle (carbohydrate metabolism) in Populus euphratica (Euphrates poplar).
